MNXR167913: reaction in the MetaNetX namespace

Reaction: 1-(5Z,8Z,11Z,14Z-eicosatetraenoyl)-sn-glycero-3-phosphocholine (MNXM167078) + H2O (WATER) = H(+) (MNXM1) + phosphocholine (MNXM229) + 1-(5Z,8Z,11Z,14Z-eicosatetraenoyl)-sn-glycerol (MNXM32718)
Mass and charge balanced.
Compounds:
- 1-(5Z,8Z,11Z,14Z-eicosatetraenoyl)-sn-glycero-3-phosphocholine (MNXM167078; chebi:74344), C28H50NO7P, charge 0, SMILES CCCCC/C=C\C/C=C\C/C=C\C/C=C\CCCC(=O)OC[C@@H](O)COP(=O)([O-])OCC[N+](C)(C)C
- H2O (WATER; mnx:WATER), H2O, charge 0, SMILES [H]O[H]
- H(+) (MNXM1; mnx:PROTON), H, charge 1, SMILES [H+]
- phosphocholine (MNXM229; chebi:295975), C5H13NO4P, charge -1, SMILES C[N+](C)(C)CCOP(=O)([O-])[O-]
- 1-(5Z,8Z,11Z,14Z-eicosatetraenoyl)-sn-glycerol (MNXM32718; chebi:34071), C23H38O4, charge 0, SMILES CCCCC/C=C\C/C=C\C/C=C\C/C=C\CCCC(=O)OC[C@@H](O)CO

The same reaction in each source database:
- Rhea 41003: 1-(5Z,8Z,11Z,14Z-eicosatetraenoyl)-sn-glycero-3-phosphocholine + H2O = 1-(5Z,8Z,11Z,14Z-eicosatetraenoyl)-sn-glycerol + phosphocholine + H(+)
